Automatic matches of the figure's words to Homo sapiens gene names (unchecked): ICAM1, VCAM1, AGT, C3

Caption: Activation of the multimeric IKK mediates the phosphorylation of IκB. The modified IκB is then recognized by the SCF-βTrCP E3 ubiquitin ligase and targeted for degradation via the ubiquitin-proteasome system, liberating the p50/p65 nuclear factor (NF)-κB dimer. This results in the exposure of a nuclear localization signal on p50/p65, previously obscured by IκB, promoting the nuclear translocation of p50/p65 and the subsequent activation of the NF-κB transcriptional program. Multiple pathways pertinent to cardiac hypertrophy and failure are activated by NF-κB-mediated transcription, such as cell adhesion, apoptosis, inflammation and immune-response signaling molecules. AGT: Angiotensinogen; CBF: Complement factor B; IAP: Inhibitor of apoptosis protein; ICAM: Intercellular adhesion molecule; IκB: Inhibitor of κB; IKK: IκB kinase complex; P: Phosphate; SAA: Serum amyloid A; SCF-βTrCP: Skip-Cullin-F box β-transducin repeat-containing protein; Ub: Ubiquitin; VCAM: Vascular cell adhesion molecule.Figure adapted from [,].
Paper: Appetite for destruction: E3 ubiquitin-ligase protection in cardiac disease. Monte S Willis, et al. Future Cardiol. ;4(1):65-75. PMC2699281, F3
Pathway figure: Appetite for destruction: E3 ubiquitin-ligase protection in cardiac disease
